CHRNA1: innate immunity interactions
Curated in InnateDB. Organism: Homo sapiens.

IRF8 interacts with CHRNA1 (physical association; CHRNA1 dna). chromatin immunoprecipitation assays, epithelial cell, thymus, PMID 17687331